15S_RRNA (SGD:S000007287)
GO-CAM causal activity model. Organism: Saccharomyces cerevisiae S288C.

Annotated activities:
- 15S_RRNA acts in mitochondrial translation [curator inference: PMID 6262728]
- 15S_RRNA has structural constituent of ribosome [curator inference: PMID 6262728]
Other statements:
- 15S_RRNA (part of mitochondrial small ribosomal subunit) [direct assay: PMID 6262728]